cartilage development enabled by fgfr1a, fgfr1b, fgfr2 (D. rerio)
Organism: Danio rerio
Type: Gene Ontology causal activity model
Gene products: fgfr1a, fgfr1b, fgfr2

Activities:
1. activity of fgfr1a [PMID 31175226]
   is causally upstream of or within mesoderm development [PMID 31175226]

2. activity of fgfr1b [PMID 31175226]
   is causally upstream of or within mesoderm development [PMID 31175226]

3. activity of fgfr1a [PMID 31175226]
   is causally upstream of or within pectoral fin development [PMID 31175226]

4. activity of fgfr1b [PMID 31175226]
   is causally upstream of or within pectoral fin development [PMID 31175226]

5. activity of fgfr2 [PMID 31175226]
   is causally upstream of or within pectoral fin development [PMID 31175226]

6. activity of fgfr1a [PMID 31175226]
   is causally upstream of or within step 7 (cartilage development) [PMID 31175226]

7. cartilage development
   occurs in: cranial cartilage [PMID 31175226]

8. activity of fgfr1b [PMID 31175226]
   is causally upstream of or within step 9 (cartilage development) [PMID 31175226]

9. cartilage development
   occurs in: cranial cartilage [PMID 31175226]

10. activity of fgfr2 [PMID 31175226]
   is causally upstream of or within step 11 (cartilage development) [PMID 31175226]

11. cartilage development
   occurs in: cranial cartilage [PMID 31175226]
Other statements:
- fgfr1a
- fgfr1b
- fgfr2
- mesoderm development
- molecular_function
- pectoral fin development